YAP1 regulon (part 9 of 10)
Saccharomyces cerevisiae S288c, YEASTRACT+

Systematic name: YML007W
Product: DNA-binding transcription factor YAP1
Targets: 6380 genes: 751 with DNA binding evidence, 6356 with expression evidence, 727 with both
Sign: positive means that the factor raises the gene's expression

COQ10, CSI2, TOP1, SIN3, PFA4, IZH2, PHO80, RRP6, ALG6, YSP3, UTP23, TSR3, SGT2, SLG1, YOR008W-B, AUS1, YOR012W, RTS1, YOR015W, ERP4, PET127, ROD1, YOR019W, HSP10, SFM1,
DDL1, BUB3, STI1, CIN5, DFG16, CRS5, HMS1, EXO1, AKR2, SHE4, PEP12, CYC2, CKB2, GLO4, CUE5, WHI2, IRC23, TOM6, DBP5, STD1, RAT1, ETT1, TMC1, VHS3, SGT1,
ASE1, LPL1, SLD7, CKA2, YOR062C, RPL3, CYT1, MSA1, ALG8, VAM10, GYP1, NRT1, YOR072W, SGO1, CDC21, UFE1, SKI7, RTS2, ATX2, DIA2, TGL5, OST3, TCB1, YVC1, VPS21,
PTC5, ECM3, CMR2, ARF3, RKI1, YOR097C, NUP1, KTR1, RAS1, OST2, PIN2, YOR105W, RGS2, LEU9, INP53, YOR111W, CEX1, AZF1, CIM1, TRS33, RPO31, RPT5, RIO1, GCY1, UBP2,
CAT5, IAH1, RGA1, AFI1, ORT1, YOR131C, VPS17, EFT1, IRC14, IDH2, SIA1, RUP1, YOR139C, SFL1, ARP8, LSC1, THI80, MDM32, SPP2, SMP3, MRPL23, RPB2, ATG40, SLP1, ISN1,
PUP1, PET123, SME1, PNS1, YRR1, DDP1, GET4, SEY1, SWT1, GLN4, LCB4, YRM1, DCS2, MED4, ALE1, HEM15, SYC1, LAS17, SER1, GSP2, TUF1, MSB1, IES4, THI72, SLK19,
LIP5, MCA1, BFR1, MRM1, YOR203W, DED1, GEP3, NOC2, RET1, PTP2, NPT1, MGM1, STE4, SAS5, SPR2, AIM41, RFC1, STE13, RCN2, MCT1, ODC2, DSC3, RPB8, HER1, MCP1,
WTM2, WTM1, MKK1, MGE1, DFR1, YOR238W, ABP140, MET7, SSP2, PUS7, ESA1, DGA1, ENV9, SRL1, APC5, CLP1, TUM1, TMA16, NAT5, SEC63, TRE2, CDC31, HNT3, RPT4, GCD1,
GPN2, DSE3, PNT1, HRK1, PAC1, VPH1, FSF1, TPO4, MOD5, RIM20, FSH3, PLP2, YOR283W, HUA2, RDL2, RRP36, MPD1, SNF2, YPK9, YOR292C, YOR296W, TIM18, MUM3, MBF1, BUD7,
YOR300W, RAX1, CPA1, ISW2, BIL1, MCH5, SLY41, SNU66, NOP58, DGK1, RPL20B, SPS4, SFG1, COT1, FAA1, YOR318C, HSH49, GNT1, PMT3, PRO2, FRT1, MYO2, SNC2, PDR10, SCD5,
MIP1, VMA4, MRS2, ALA1, KRE5, TEA1, RPA43, RPA190, REV1, PYK2, CIN1, MNE1, SOG2, MSC6, GDS1, CIR2, SNX3, HAP5, PDE2, PRT1, PRE10, PIP2, YOR364W, YOR365C, RAD17,
RPS12, MRS6, GPB1, NDD1, ALD4, GDH1, ATF1, YOR379C, RDR1, FRE3, FRE5, YOR385W, PHR1, YOR389W, FEX1, HSP33, YPL278C, YPL277C, SAM3, SAM4, MDL2, KAR9, PLC1, DIM1, DIP5,
YPL264C, KEL3, FUM1, CUB1, APM1, THI21, YPL257W, CLN2, HFI1, YAH1, ATG41, GYP5, YPL247C, RBD2, YPL245W, SRP68, IQG1, CIN2, HSP82, SUI3, ENV7, RVB2, VMA11, NSL1, SSO1,
USV1, YPL229W, CET1, ALG5, NEW1, CHP1, MMT2, FLC1, RPL1A, PCL8, CBP3, THI6, LEA1, PUS1, IPL1, RKM1, TYW1, PGC1, HRR25, TPK2, AFT2, CSM4, ETL1, RPL7B, OXR1,
DDC1, RSA1, MIY2, NAB3, GUP2, POS5, UIP4, YPL185W, MRN1, RTC6, RTT10, CTI6, TCO89, PPQ1, CBC2, CUP9, TRE1, SPT14, NIP100, MRPL40, COX10, OYE3, DAP1, MEX67, MRX4,
REV3, ATG29, MLH3, SVS1, YPL162C, CDC60, PET20, AIM44, TGS1, PRM4, KIP2, PEP4, RAD53, RRD2, PRP46, YPL150W, ATG5, PPT2, PXA1, KES1, POC4, FRK1, MKK2, UME1, GIP3,
ISU1, RDS2, COX11, RPL5, TAF14, TBF1, HHO1, NAN1, KAP120, SPC29, RNY1, TFB2, VPS30, DBP1, MRP51, IDI1, HOS3, BEM3, YPL114W, YPL113C, GDE1, YPL108W, DPC25, SSE1, SYH1,
MSD1, FMP30, ELP4, ATG21, INA17, MGR2, EEB1, SEC62, NOG1, SSU1, GLR1, RPS6A, RLM1, YPL088W, YDC1, ELP3, SEC16, BRO1, SEN54, MOT1, RPS9A, RPL21B, ATP4, GPI2, GCR1,
YTA6, YPL071C, MUK1, BTS1, HTC1, RGL1, VPS28, CWC27, ALD6, MFM1, GRX5, PDR12, SUR1, LGE1, LEE1, KTR6, OAZ1, ARL3, MNN9, DIG1, CAM1, SGF11, ELC1, VPS16, SSN3,
MRX11, ISM1, PMA2, YFS1, SVL3, TRM44, SUV3, ERG10, SKS1, RMI1, RAD1, ULP1, VTC3, CTF19, IRC15, SWI1, HST2, CIP1, RRP12, RET3, RQC2, TFC8, NCR1, LSP1, ULA1,
SNF8, HAT1, YPR002C-A, YPR003C, AIM45, HAL1, ICL2, HAA1, SUT2, RPA135, MRX21, CMR3, YPR015C, TIF6, DSS4, MCM4, ATP20, AGC1, SDD4, EAF3, YME1, CCL1, ATH1, YOP1, APL4,
NTO1, HTS1, ARP7, GLN1, ERV2, TIP41, PUF2, THP3, MSF1, TAH18, ATG11, MAK3, NHP6A, YPR053C, SEC8, TFB4, BRR1, YMC1, ARO7, JID1, YPR063C, UBA3, ISA2, HOS1, MED1,
YPR071W, NOT5, LTP1, TKL1, OPY2, GRS2, MDM36, YPR084W, ASA1, SUA7, VPS69, SRP54, YPR089W, YPR090W, NVJ2, ASR1, RDS3, SYT1, LEC1, TMH18, YPR099C, MRPL51, SNT309, RPL11A, PRE2,
FHL1, COG4, YTH1, RPN7, GLD1, RPC40, DBF20, MRD1, PIS1, RGC1, HOB2, MRI1, CLB2, CLB5, THI22, AXL1, CTR1, YLH47, ANT1, SCD6, NAT3, RPS23B, SPN1, MSS18, CTF4,
RRP9, MEP3, LOA1, TAZ1, KAR3, ASN1, YPR146C, YPR147C, YPR148C, NCE102, URN1, MAY24, PIN3, NCA2, TPO3, TDA6, CUR1, KRE6, GPH1, ORC4, TIF3, MMS1, RHO1, MET16, NUT2,
JIP5, BSP1, YPR172W, VPS4, CSA1, DPB2, BET2, PRP4, AOS1, SEC23, DPM1, GDB1, ATG13, PZF1, MLC2, SKI3, RPC82, QCR2, HPA2, OPT2, YPR196W, SGE1, ARR1, ARR2, YPR202W,
YPR203W, Q0010, Q0017, COX1, AI1, AI2, AI3, AI4, AI5_ALPHA, AI5_BETA, ATP8, ATP6, COB, OLI1, VAR1, SCEI, COX2, COX3, Q0297, GDH3, BDH2, BDH1, CNE1, GPB2, PEX22,
ACS1, FLC2, OAF1, AIM2, GEM1, PTA1, ERV46, CDC24, CLN3, CYC3, RBG1, FUN12, MTW1, FUN19, POP5, PRP45, SNC1, MYO4, FRT2, SAW1, DRS2, LTE1, PMT2, CCR4, ATS1,
FUN30, PSK1, TPD3, NTG1, SYN8, DEP1, CYS3, SWC3, MDM10, SPO7, FUN14, ERP2, SSA1, EFB1, VPS8, TFC3, NUP60, ERP1, SWD1, RFA1, SEN34, BUD14, KIN3, CDC15, PAU7,
DFP1, UIP3, KTD1, DFP2, YAR030C, PRM9, MST28, OSH1, YAR053W, YAR060C, YAR061W, YAR062W, YAR066W, IMD1, YAR075W, YBL113C, YBL112C, YBL111C, SRO77, PKC1, SEA4, RTG3, SFT2, ECM21, ATP1,
BNA4, BRN1, MRX3, ROX3, SCS22, MAP2, MRP21, AVT5, TEL1, RPL23A, BOI1, CDC27, ALG3, PET112, NUP170, ATG8, AAR2, RPS8A, AST1, UBP13, PRX1, KIP1, SKT5, YEL1, SHP1,
PTH2, PTC3, YBL055C, SAS3, PIN4, SEC17, MOH1, RRT1, EDE1, PSY4, COR1, ECM13, FUI1, PRE7, ERD2, URA7, MRPL16, APL3, YBL036C, POL12, STU1, HEK2, SHE1, YBL029C-A, YBL029W,
RRN10, NCL1, MCM2, PIM1, HAP3, RFT1, APN2, PEP1, ACH1, RRN6, FMT1, SCT1, LAA2, ALK2, HIR1, LDB7, PDR3, UTP20, HTA2, HTB2, ECM15, NTH2, RER2, COQ1, GPI18,
RCR1, UGA2, DSF2, FLR1, HHF1, HHT1, IPP1, YBR013C, GRX7, MNN2, CPP1, KAP104, GAL1, FUR4, POA1, CHS3, SCO2, OLA1, ETR1, YBR027C, YPK3, CDS1, RKM3, RPL4A, EDS1,
PDX3, CSG2, SCO1, CHS2, ATP3, FAT1, CST26, TCM62, GIP1, ZTA1, FMP23, RPS11B, REB1, RFS1, YBR053C, YRO2, PRP6, MRX18, MUM2, UBP14, TSC3, AKL1, ORC2, TRM7, YBR062C,
CNM1, ECM2, TIP1, BAP2, ALG14, YBR071W, HSP26, RDH54, PFF1, YBR075W, SLM4, ECM33, RPG1, SEC18, SPT7, UBC4, TEC1, MIS1, RPL19A, AAC3, YBR085C-A, IST2, RFC5, POL30, KHA1,
TOK1, SRS2, GWT1, ARG3, TRL1, EXO70, ALY2, IML2, ARP4, SCP160, PRY1, PRY3, NET1, SMC3, JEM1, PSF2, ARG2, YJL070C, YJL068C, MPM1, DLS1, COA3, LAS21, NUP82, BNA3,
BIT61, IKS1, ZAP1, LOG1, TIM54, PEP8, IRC8, MTR4, UBX6, AIM22, GYP6, MHP1, NSP1, NUP192, IRC18, SNX4, TAD2, KAR2, BET4, MAD2, VPS53, ECM19, NFT1, YKR104W, SDC25,
YPR204W, CSH1, LYS20, YEL076C, IMP21, YEL076C-A, YER053C-A, YIL082W-A, LYS21, GIP2, HXT12, AAP1, YCL022C, YIL082W

Microarray analysis - WT vs TF Deletion (indirect evidence; Kelley 2009, PMID 19503593). Strain BY4741. Condition: Single colony overnight growth in 10 mL of YPD at 30°C resuspended in 100 mL of YPD media at an OD600 of 0.1 and placed in an orbital shaker at 30°C. Yeast cells grown to OD600 0.6 and treated with 0.1 mM H2O2 for 45 minutes. Transcription factor gene deletion. Genes negatively regulated (4189):
SEO1, YAL064W-B, FLO9, NHP6B, PHO5, PBY1, RXT2, YBR096W, VPS15, MMS4, YBR099C, FES1, EXO84, SIF2, VID24, SND3, IML3, AIM3, CMD1, ALG1, YSA1, YBR113W, RAD16, LYS2, YBR116C,
TKL2, MUD1, CBP6, MRPL36, TFC1, PTC4, TPS1, VMA2, ATG14, OPY1, SHE3, CCZ1, AGP2, HSL7, MEC1, YBR137W, ATG42, IRA1, BMT2, MAK5, SUP45, ADH5, MRPS9, RTC2, ARA1,
TBS1, APD1, RIB7, SLI15, ICS2, AMN1, IFA38, CDC28, TOS1, EXO5, ARL1, UBS1, TYR1, POP7, PEX32, SSE2, NPL4, SEC66, SMY2, UMP1, SWD3, ECM31, EHT1, FZO1, SMP1,
YPC1, YBR184W, MBA1, NTC20, RPS9B, YBR190W, RPL21A, RIM2, MED8, AIM4, MSI1, PGI1, YBR197C, TAF5, KTR4, BEM1, DER1, MCM7, COS111, LDH1, KTR3, FTH1, DUR12, ERV15, AME1,
NGR1, SDS24, HPC2, YBP1, ATG12, PYC2, YBR220C, PDB1, PCS60, TDP1, YBR225W, MCX1, SLX1, ROT2, OM14, SWC5, PBP2, ARC40, VHC1, ABD1, PRP5, ERT1, VVS1, GPX2, ISW1,
RRT2, HIS7, ARO4, MRPS5, SRB6, TRS20, MTC4, RCF3, RIB5, POP4, YBR259W, RGD1, MIC12, SHM1, YPT10, SDH8, BIT2, HSM3, UBX7, CHK1, PPS1, YBR277C, DPB3, SAF1, DUG2,
MRPL27, SSH1, YBR284W, APE3, YBR287W, APM3, BSD2, CTP1, VBA2, PCA1, MAL33, MAL31, MAL32, COS2, GEX1, YCL068C, CHA1, VAC17, PRD1, KAR4, PBN1, LRE1, APA1, KTA1, POF1,
EMC1, GLK1, GID7, ATG22, GRX1, LSB5, MXR2, STE50, RRP7, HIS4, FUS1, AGP1, YCL021W-A, NFS1, DCC1, BUD3, GBP2, SGF29, ILV6, STP22, PGS1, RER1, CDC10, YCP4, CIT2,
YCR006C, DFP3, SAT4, RVS161, ADP1, POL4, CTO1, CWH43, SRD1, YCR018C-A, MAK32, PET18, HSP30, YCR023C, SLM5, PMP1, NPP1, RHB1, FEN2, RIM1, SYP1, RPS14A, BPH1, SNT1, RRP43,
RBK1, BUD5, YCR038W-A, TAF2, YCR043C, RSC6, THR4, CTR86, PWP2, YIH1, TVS1, BUD31, HCM1, RAD18, SED4, ATG15, CPR4, IMG2, RSA4, SOL2, FUB1, PAT1, SRB8, AHC2, TRX3,
TUP1, CSM1, ABP1, YCR090C, MSH3, CDC39, CDC50, OCA4, GIT1, EMA35, YCR101C, RDS1, AAD3, COS7, YDL247W-A, MPH2, AAD4, LRG1, ADY3, GUD1, AIM6, PHO13, YPD1, GYP7, MFG1,
BRE4, PTP1, SSB1, GCS1, SHS1, WHI4, HBT1, FMP45, CDC13, DTD1, TIM22, RRI1, GDH2, SHR3, UGA4, CWC2, YCX1, HEM3, RTN2, ACK1, MRPL11, MGT1, YDL199C, GGC1, ASF2,
SEC31, NUS1, ARF1, UFD2, RBS1, PPH22, VMA1, MRX19, INH1, AIT1, DLD2, YDL177C, GID12, AIR2, DLD1, PAR32, UGA3, UGX2, SFA1, FAP7, CDC36, CDC9, ENT1, DHH1, STE7,
DMO2, CMR1, CLB3, MSH5, ATG9, RPN5, LDB17, COP1, YDL144C, CCT4, CRD1, BPL1, RGT2, ARF2, RDI1, PPH21, SRF1, CDC53, STF1, RPP1B, YDL129W, VCX1, CDC48, HNT1, YDL124W,
SNA4, UBP1, YFH1, CYK3, NUP84, IWR1, ATG20, RRP42, TMA17, KIN28, MSS2, PHO2, NSE4, QRI7, QRI1, POL3, DUN1, GET3, SNU23, RPN6, PMT1, PMT5, SRP14, UBX3, RAM1,
NUR1, ASM4, LUC7, YDL086W, SUB2, RPP1A, THI3, MRK1, MDH3, VAM6, RXT3, BRE1, AHK1, YET3, CBS1, COX9, IDP1, UBC9, TSR1, RAD59, USO1, YDL057W, MBP1, PSA1, MCH1,
KNH1, STP4, SIT4, NPC2, FAD1, MTF2, PRP11, NAT1, PUS9, GPR1, PRP9, ARP2, MPS1, MRX9, RTK1, DIA3, GPD1, GPM2, RPN4, OSH2, ERP3, CDC7, TSC13, SLX5, GRX6,
APC11, RPT2, PTC1, MED2, ATP16, MCD1, NHP10, RMD1, NTH1, YRB1, RCR2, RAD57, MAF1, TRP1, GAL3, SNQ2, RPL4B, PSF1, RAD61, KCS1, DAS2, FAL1, ATG31, SES1, RPS11A,
VPS54, REG1, RAD28, MIX14, PST2, MRH1, LYS14, CPP3, ARO3, EHD3, KRS1, ENA2, ENA1, RSM10, NRG1, HEM13, RPC11, BAP3, HEM12, TPI1, DET1, DBF4, CDC34, PST1, EMC10,
YOS9, TGL2, UBC5, YDR061W, LCB2, AIM7, RPS13, RRG1, RTR2, OCA6, DOA4, FMP16, PAA1, IPT1, SNF11, TPS2, PPH3, RAD55, SED1, SHU2, PET100, TFB5, VPS41, STN1, RRP8,
TVP23, AFR1, SSS1, VTC5, ILT1, RLI1, UBC13, DNF2, GIS1, MSH6, GRX3, BMH2, TVP15, STE5, SPO71, TMS1, TMN2, TRS85, YDR109C, ALT2, PDS1, MRPL1, TMA64, APC4, TRM1,
KIN1, INO2, ECM18, SWF1, ARO1, MTC5, SAC6, FIN1, YDR131C, MRX16, YCF1, RGP1, HPR1, MTQ2, DOP1, PEX7, TAF12, EKI1, KGD2, NUM1, CTH1, YDR154C, CPR1, HOM2, SAC3,
SSY1, ACL4, NBP2, SEC1, TRM82, SEC5, TAF10, CDC37, STB3, SEC7, HSP42, SUP35, ARG82, HMO1, RSM24, UBC1, SDH4, NVJ3, SCC2, CDC1, PLP1, ATC1, UPS3, SND1, CCT6,
SLY1, RVB1, HST4, MSS116, REF2, CAB5, CBS2, RKM2, SPC19, RAV2, COQ4, MSC2, EBS1, UME6, MSS4, CPP2, GCD6, TCP1, UPC2, AHA1, ADR1, RAD9, MFB1, GTB1, YDR222W,
ADK1, SIR4, PCF11, IVY1, COX20, HEM1, PRP42, FMN1, MRPL7, SEC26, YDR239C, SNU56, AMD2, PRP28, PEX5, MNN10, TRS23, VHS1, YDR248C, YDR249C, PAM1, BTT1, CHL4, RMD5, CTA1,
RKM4, HSP78, YAP6, SWM1, EXG2, YDR262W, DIN7, AKR1, PEX10, HEL2, CIA1, CCC2, GLO2, TLD1, PMP3, MTH1, RNH202, RRP45, MRX10, GCN2, DPP1, ZIP1, MGP12, INM2, NSE3,
RTT103, HRQ1, SRP101, SSD1, DPL1, HDA2, MHR1, SUR2, ATP5, PRO1, CFT1, RSC3, CPR5, HNT2, PFU1, PMT7, SRB7, TFB1, PIB1, RAD34, IPK1, HIM1, MCM21, YFT2, SWA2,
MRPL35, YCG1, YSP2, SKP1, PEX3, UBX5, GPI8, IRC3, RQC1, SWR1, MSN5, MRX8, MRPS28, YDR338C, HXT7, HXT6, YDR344C, SVF1, MRP1, YPS7, ATP22, SBE2, YPQ2, TRR1, TRP4,
SPC110, CNL1, GGA1, EAF1, TFC6, ESC2, CDC40, KEI1, YPR1, XRS2, CTS2, VPS74, FRQ1, BCS1, ARH1, ATP17, LSM6, RGA2, SDH6, ARO10, YRA1, COI1, RPP2B, NKP1, EFT2,
MUS81, CIN10, RVS167, SAC7, IAT4, SPT3, SHE9, RPT3, SXM1, NCB2, URH1, RPB7, MRP20, PDR15, TRS120, SIZ1, STE14, DFM1, ERD1, YDR415C, SYF1, RAD30, ARO80, SIP1, CAD1,
SNX41, RPN9, BNA7, TIF35, CYM1, NPL3, YDR433W, GPI17, PPM1, PPZ2, GPI19, THI74, LRS4, DOT1, SSN2, YDR444W, ADA2, UTP6, RPS18A, YHP1, PPN1, GUK1, NHX1, TOM1, HEH2,
PFA5, MFA1, STP1, PKH3, TLG1, UGO1, PRP3, YDR474C, JIP4, SNF1, SNM1, DIG2, PHO8, KRE2, VPS52, VPS72, VPS60, PAC11, SLD5, PKH1, RSM28, VPS3, PUF6, ITR1, LCD1,
PLM2, SAM2, LPP1, SPG3, PSP1, GMC1, GIN4, GNP1, SMT3, SDH7, EMI1, GRX2, YDR514C, SLF1, EMI2, GRH1, EUG1, FPR2, URC2, AGE1, RBA50, HLR1, QCR7, APA2, CAB1,
HSP31, FDC1, IRC4, YDR541C, YEL077C, YEL075W-A, YEL075C, YEL074W, YEL073C, RMD6, DLD3, DSF1, YEL068C, HPA3, SIT1, AVT2, PRB1, PCM1, SDD1, HAT2, POL5, MAK10, AFG1, RML2, TCA17,
FRD1, GLY1, GTA1, GDA1, YEF1, CYC7, UTR4, RAD23, HYP2, MCM3, SPF1, ECM10, BUD16, YEL028W, VMA3, YEL025C, RIP1, YEL023C, PXP1, MMS21, PMP2, NPP2, EDC3, VAC8, UBC8,
GLC3, GCN4, YEA6, VAB2, YEA4, WBP1, MNN1, PMI40, FMP52, YND1, PAC2, TMA20, SEC3, YER010C, PRE1, PRP22, HEM14, FAA2, BIM1, AFG3, ISC1, GPA2, RPN3, PRO3, GCD11,
CHO1, GAL83, MIG3, YPT31, ZRG8, YER034W, EDC2, PHM8, KRE29, HVG1, YER039C-A, GLN3, YEN1, MXR1, SAH1, ERG28, ACA1, SPO73, SAP1, CAJ1, ISD11, JHD1, HOM3, PIC2, HIS1,
HMF1, PCL6, FCY22, CEM1, GPP2, THO1, VHR2, ICL1, RRT13, YER066C-A, RGI1, MOT2, ARG56, RNR1, TDA2, VTC1, ALD5, YOS1, PTP3, YER076C, MRX1, ICP55, YER079W, AIM9, SER3,
ILV1, AIM10, PTC2, TRP2, MET6, YER091C-A, IES5, TSC11, AIM11, PUP3, RAD51, SHC1, YER097W, UBP9, UBC6, AST2, RPS8B, SSA4, RTT105, NUP157, MAM1, GLE2, FLO8, KAP123, SWI4,
TMN3, BOI2, SPR6, SLX8, SHO1, AVT6, GLO3, YCK3, DSE1, RSP5, NSA2, SAK1, COM2, PMD1, GLC7, YER134C, GDI1, RTR1, EMP65, COX15, MAG1, DDI1, UBP5, FTR1, SCC4,
SPT15, PEA2, SPI1, UBP3, OXA1, BEM2, COG3, YER158C, GCG1, CHD1, DNF1, BCK2, CCA1, RPH1, ADK2, RAD3, BRR2, RAD24, GRX4, TMT1, ECM32, PDA1, DMC1, ISC10, YER181C,
FMP10, FAU1, TOG1, PUG1, YER186C, YER187W, YER188W, YER189W, YFL066C, YFL065C, YFL064C, COS4, DDI3, SNO3, SNZ3, THI5, AAD16, AAD6, AGP3, AQY3, YFL051C, ALR2, SWP82, EMP47, RGD2,
OTU1, LAM5, FET5, ACT1, YPT1, TUB2, RPO41, MOB2, MIL1, RIM15, HAC1, AGX1, CAK1, CAF16, GYP8, STE2, BST1, EPL1, BUD27, FRS2, GAT1, LPD1, MDJ1, HSP12, IES1,
WWM1, CDC4, SMC1, BLM10, YFL006W, SEC4, VTC2, MSH4, SPB4, DEG1, NIC96, YPI1, RPN11, SAD1, YFR006W, YFH7, FAR7, UBP6, MIC19, IOC3, CMK1, GSY1, IGD1, YFR018C, FAB1,
CSS2, ATG18, ROG3, LSB3, HIS2, ULI1, ECO1, MET10, SMC2, PHO4, YFR035C, RSC8, IRC5, OSW7, SAP155, ERJ5, KEG1, IRC6, DUG1, MRX20, CNN1, BNA6, KGD4, PRE4, RET2,
RPN12, HXK1, IRC7, YPS5, VEL1, MNT2, ADH4, FZF1, RTG2, HFM1, RMR1, PDE1, BRR6, RAI1, GUS1, TAD1, ANK1, KAP114, DOC1, CSE1, SEC15, TAN1, EMC4, YGL230C, SAP4,
SHE10, VID30, SDT1, COG1, EDC1, NIF3, BOL2, MDM34, YGL218W, CLG1, NCS6, YPT32, SIP2, SPT16, CHC1, YGL204C, ARO8, MCM6, EMP24, YGL199C, MDS3, DSD1, GCN1, COX13, CDC55,
YGL188C, COX4, TPN1, YGL185C, STR3, GTS1, ATG1, TOS3, MPT5, YGL176C, SAE2, BUD13, XRN1, NUP49, ROK1, SUA5, HUR1, PMR1, CUP2, YRB30, RAD54, SUT1, YIP5, AIM14, YGL159W,
ARI1, AMS1, CDC43, LYS5, PEX14, INO80, ARO2, RRT6, TIP20, ROG1, MRF1, GPI10, HUL5, YGL140C, FLC3, SEC27, MRM2, RPL1B, PCL10, ITC1, SNT2, CEG1, RSM23, MET13, MON1,
NAB2, GPG1, PRP43, COQ8, YGL118C, ARO5, CDC20, SNF4, YGL114W, TAF6, NSA1, CUE3, RMD9, MLC1, ARC1, VPS73, SEH1, LSG1, USE1, SRM1, TOS8, VPS45, PAN2, SPC105, NUP145,
NBP35, LIF1, MMS2, MAD1, GUP1, MIY3, YGL081W, MPC1, KXD1, HNM1, RPL7A, MPS2, HSF1, AFT1, RPB9, MNP1, NPY1, SGF73, ALG2, PUS2, PYC1, DUO1, YBP2, PKP2, RAD6,
GEP7, SDS23, OLE1, ERV14, PRM8, MST27, TYW3, TIF4632, RPT6, ALG13, RNA15, DST1, HEM2, OCH1, PNC1, VIR1, AGA2, SCW11, CWH41, TRP5, PIB2, STT3, GET1, CKB1, JAC1,
ATE1, KAP122, PUF4, ERG4, SCL1, MPO1, LEU1, PMA1, PMC1, COG7, RPN14, CDH1, ERP6, ERG26, EFM5, SWC4, CUL3, PEX31, TFG2, PRP18, ECT1, STF2, NMA2, YGR011W, MCY1,
SNU71, MSB2, EAT1, YGR016W, UGA1, VMA7, MTL1, THG1, YGR026W, MSP1, ERV1, POP6, IMO32, GSC2, TIM21, CAX4, ORM1, YGR039W, KSS1, BUD9, NQM1, RME1, TAM41, TFC4, UFD1,
YGR050C, FMP48, MCO32, MUP1, RSC1, LST7, PEF1, ERG25, COX18, SPT4, YGR064W, VHT1, GID10, YGR067C, ART5, ROM1, ENV11, YGR073C, SMD1, PRP38, MRPL25, PEX8, TWF1, TOM20, MRP13,
PIL1, PDC6, CTT1, NNF2, UTP22, PRP31, DBF2, DRN1, VAS1, RRP46, TPC1, ASK10, ESP1, TEL2, MDR1, PCP1, GTF1, SRB5, VMA21, VOA1, CLB1, CLB6, CLD1, YGR111W, SHY1,
DAM1, SPT6, YGR117C, RPS23A, COG2, MEP1, YGR122W, YGR122C-A, PPT1, VSB1, YGR126W, YGR127W, YGR130C, FHN1, PHB1, PEX4, CAF130, PRE9, LSB1, YGR137W, TPO2, CBF2, VPS62, BTN2, SKN1,
THI4, ECL1, NAT2, GPC1, CCM1, RSR1, GTO1, CHO2, MTR3, RTS3, TIF4631, GTR2, TRS65, CLC1, PEX35, PUS6, PSD2, MSM1, RBG2, CBP4, ERG1, PBP1, OKP1, RNR4, TIM13,
YGR182C, QCR9, UBR1, TYS1, TFG1, YGR190C, HIP1, PDX1, XKS1, SKI6, FYV8, SNG1, YPP1, PMT6, ELP2, YGR201C, PCT1, YCH1, TDA10, CIR1, ZPR1, SLI1, RSM27, GPI1, CCH1,
CRM1, MRPL9, PET54, HSV2, DIE2, BNS1, PHB2, NAS6, PHO81, YHB1, MIC26, SPG1, YGR237C, KEL2, PEX21, PFK1, YGR242W, MPC3, LSC2, BRF1, CPD1, SOL4, MGA1, RIE1, NOP19,
GCN5, PUP2, ENO1, COQ6, GND2, MTM1, RAD2, TNA1, APL6, BUD32, SAY1, MES1, YGR266W, FOL2, HUA1, YTA7, SLH1, RNH70, CAB4, CWC22, SCW4, YOR1, BGL2, ERV29, BIO2,
IMA1, MAL13, COS6, YHL050C, YHL049C, ARN2, DFP4, YHL042W, ARN1, EFM1, CBP2, MUP3, VMR1, SBP1, RPL8A, GUT1, GOS1, ECM29, OCA5, WSC4, RIM101, YHL026C, RIM4, NPR3, AIM17,
APM2, YHL017W, DUR3, RPS20, YLF2, YHL012W, PRS3, ETP1, YAP3, YHL008C, SHU1, LAG1, RPL14B, OSH7, QCR10, LEU5, TCD1, NEM1, GPA1, STP2, SOD2, TDA3, DIA4, VPS29, YSC84,
YSC83, ARG4, ECM12, YHR022C, MAS2, RPN1, DAP2, YHI9, SLT2, RRM3, ERC1, YHR033W, NEL1, BRL1, PUT2, MSC7, VMA10, NCP1, DOG2, DOG1, DDE1, INM1, YHK8, COX6, CIC1,
CPR2, MED6, GIC1, RPP1, PAN5, RRP3, HTD2, DYS1, RRP4, PCL5, ERG7, OSH3, QNS1, PPE1, PTC7, NMD2, YHR078W, IRE1, LAM4, KSP1, SAM35, STE12, IPI1, NAM8, RTC3,
RPF1, YNG2, MSR1, HXT4, HXT5, PAL2, SFB3, GEP4, BIG1, KIC1, SBE22, GRE3, YPT35, TRR2, CDC12, ERP5, YHR112C, APE4, BZZ1, DMA1, TOM71, ORC6, SET1, MSH1, LSM12,
CIA2, EPT1, NDT80, YHS7, ARP1, YHR130C, YHR131C, ECM14, IGO2, NSG1, ARO9, YHR138C, YHR140W, DCD1, MRPL6, IMP3, SKG6, PEX28, MTC6, SPO12, SPO16, RTT107, LAM1, LIN1, REC104,
TDA11, YAP1801, MPC2, SOL3, DNA2, CDC23, THP2, MTG2, NMD3, ATG7, SPC97, CTR2, FMO1, STB5, OYE2, YHR180W, SSP1, KOG1, IKI1, GPI16, ERG9, CTF8, LNP1, MDM31, NVJ1,
AIM46, SMN1, RPS4B, SCH9, SET5, CRG1, YHR210C, FLO5, YHR212C, YHR218W, YIL175W, VTH1, IMA3, CSS1, YIL168W, SDL1, NIT1, SUC2, COA1, UBP7, GUT2, RRD1, VPR1, ESL1, MCM10,
MLP2, ATG32, PAN6, NDC80, SSL2, CCT2, REV7, TMA108, OM45, VHS2, FLX1, RPL16A, FKH1, TAO3, MET18, STH1, KGD1, AYR1, SIM1, POG1, QDR2, QDR1, RPI1, RHO3, PRM5,
HIS5, NUP159, POR2, SDP1, HOS4, COX5B, HPM1, SEC24, YIL108W, PFK26, MOB1, SLM1, SHQ1, DPH1, XBP1, SGA1, FMC1, FYV10, PRK1, LYS12, RSM25, YIL092W, UTP25, ICE2, YIL089W,
AVT7, AIM19, KTR7, SDS3, CAB2, AIR1, THS1, RCI37, SEC28, SER33, MAM33, SEC6, YIL067C, RNR3, FIS1, ARC15, YIL059C, YIL058W, VHR1, YIL055C, PCL7, NEO1, SYG1, PIG2, AGE2,
GVP36, TED1, NOT3, CST6, CKA1, CAP2, BCY1, ULP2, SSM4, EMA17, YIL028W, EMC5, IRR1, ATG45, RPB3, HIS6, RPL2B, VID28, SNL1, MNT3, DOT5, EST3, FAA3, NAS2, YIA6,
EPS1, BET1, CFD1, INP51, YIL001W, SGN1, MPH1, DJP1, IST3, PAN1, EGH1, PRI1, MSL1, STS1, SQT1, VLD1, RPR2, YIR016W, MET28, YAP5, FLO11, YIR020C, MRS1, YVH1, DCG1,
DAL7, DAL3, LYS1, NRE1, IRC24, HYR1, GTT1, YPS6, YIR044C, VTH2, REE1, IMA5, YJL215C, YJL213W, OPT1, PEX2, NUC1, LAA1, YJL206C, RCY1, PRP21, ACO2, MBB1, UBP12, CDC6,
YJL193W, SOP4, SWE1, MNN5, ATG36, MNN11, ATP12, ATG27, RPL17B, SWI3, KRE9, CPS1, TOH1, ASG7, QCR8, HAL5, TPK1, YJL163C, JJJ2, FMP33, PIR5, HSP150, CIS3, SSY5, FBP26,
VPS35, INO1, DAS1, SMT1, IDS2, ROQ1, TIM17, IRC9, YAK1, RPB4, YUR1, GLG2, LCB3, MRS3, YJL132W, AIM23, TRK1, PBS2, SPT10, NIT2, GCD14, LSM1, MTC1, YJL119C, PHO86,
NCA3, ASF1, MDV1, CCT7, GZF3, UTP10, PRM10, YJL107C, IME2, GSM1, MEF2, GSH1, CHS6, PHS1, BCK1, RNR2, RRN7, APS3, PET130, BBC1, MPS3, YJL017W, TPH3, CCT3, YJL012C-A,
VTC4, NOP9, CCT8, CTK2, CYR1, SYS1, COX16, PRE3, AVT1, MPP10, MRX12, SAG1, APL1, MHO1, SPC1, CAL4, PEX39, GPI14, TMA22, YJR015W, ESS1, TES1, REC107, LSM8, BNA1,
RBH2, GEA1, CPR7, RAV1, PET191, RAD26, HUL4, MLO127, GEF1, URB2, NUP85, POL32, VPS55, SSC1, TAH11, CYC1, UTR1, ISY1, OSM1, RAD7, BFA1, KCH1, HIT1, YJR056C, CDC8,
APS2, PTK2, CBF1, NTA1, CCT5, ARP3, TOR1, RFC2, HAM1, OPI3, MOG1, HOC1, BNA2, AIM24, YJR084W, TMH11, YJR087W, EMC2, BIR1, JSN1, BUD4, FIP1, IME1, YJR096W, YUH1,
AIM25, RSM26, VPS25, URA8, SOD1, ECM27, LIH1, CPA2, PXP2, STE24, ILM1, JHD2, ATP2, YJR124C, ENT3, VPS70, RSF2, STR2, MNS1, NMD5, XPT1, SGM1, MCM22, TTI2, MET5,
IML1, HOM6, HIR3, YJR142W, MGM101, RPS4A, BAT2, YJR149W, DAN4, DAL5, YJR154W, AAD10, THI11, SOR1, COS5, YKL222C, FRE2, COS9, SRY1, YRA2, DOA1, SAC1, TRP3, UBA1, STE6,
CBT1, EMC3, ADD66, LOS1, EAP1, TOR2, MNN4, PEX1, YKT6, MIA40, MST1, SDS22, ACP1, CNB1, HYM1, PXA2, FAT3, SPE1, FAS1, RPL17A, COY1, LST4, ZRT3, TPO5, SNU114,
NNK1, MRPL38, KKQ8, MRP49, YKL165C-A, MCD4, PIR3, YKL162C, KDX1, ELF1, RCN1, APE2, RSM22, NNR2, MCR1, DBR1, SDH1, RPT1, RPC25, MRP8, SDH3, TGL1, CTK1, MRPL31, CMC1,
APL2, OCT1, RCI50, RMA1, SHE2, MYO3, PMU1, PGM1, YPK1, RRN3, SSH4, DGR2, OAC1, VPH2, SBA1, PRR1, YKL115C, APN1, RAD27, ABF1, YKL111C, KTI12, HAP4, SEG2, GFA1,
APE1, YPF1, MTC2, CWP1, YJU2, YJU3, MBR1, BUD2, YKL091C, CUE2, MIF2, CAB3, MDH1, VMA5, SMY1, PSG1, YKL076C, AAN1, MUD2, STB6, NUP100, YNK1, YET1, MNR2, YKL063C,
MSN4, FBA1, NUP120, TMA19, DEF1, MDM35, YKL053W, ASK1, SFK1, LPX2, CSE4, ELM1, ANR2, DCW1, PRI2, PHD1, SPC42, VPS24, NFU1, PTM1, RGT1, AIM26, UGP1, TUL1, YKL033W-A,
TTI1, IXR1, TFA1, TCD2, GPX1, PAN3, URA6, SKA1, CDC16, MAK11, SPT23, SWD2, HCS1, ATP7, PUT3, ARC19, CCE1, UFD4, LAC1, CAP1, SFT1, RPL14A, BYE1, MRP17, DID4,
MET14, VPS1, PAP1, OSH6, ECM9, RSC4, FOX2, FPT1, YKR012C, PRY2, YPT52, MIC60, HEL1, YKR018C, IRS4, VPS51, ALY1, NTR2, RQT4, DBP7, RPC37, BCH2, SAP190, GMH1, SPO14,
DID2, CAF4, SPC34, KAE1, GAP1, YKR040C, YKR045C, PLN1, NAP1, FMP46, TRK2, HFL1, MRS4, DYN1, RHO4, GLG1, KTR2, TFA2, LAS1, OAF3, PAM17, CCP1, GPT2, BET3, MET1,
YKR070W, DRE2, SIS2, ECM4, TRZ1, NUP133, HBS1, OMA1, TVP38, TGL4, PXL1, SRL3, PTR2, PCK1, SKG1, SIR1, FLO10, GEX2, MHT1, GTT2, HSU1, JLP1, YLL056C, YCT1, YLL054C,
YLL053C, AQY2, FRE6, COF1, LDB18, YBT1, RPL8B, SDH2, VPS13, UBI4, PRP19, RIX7, IRC19, YLL032C, FRA1, TPO1, ISA1, HSP104, SSA2, POM33, YLL020C, KNS1, COX19, DPS1, BPT1,
PUF3, YEH1, PSR1, MMM1, ORC3, SFI1, RTT109, DNM1, THI73, SSL1, SSK1, PAM18, TEN1, LOT6, PPR1, BRE2, PML1, MEU1, YEH2, IRC25, IZH3, UBR2, SED5, AAT2, ADE16,
RAD5, RSC58, SMF3, MLH2, YLR036C, PAU23, COX12, RIC1, YLR041W, YLR046C, FRE8, MLO50, EMA19, IES3, OSW2, SPT8, ERG3, MNL2, REX2, FRS1, BMT6, PER33, SND2, SPC3, MEF1,
XYL2, RGR1, LAM6, FMP25, BOS1, EMP46, SRL2, ARP6, SMC4, GAA1, ALT1, XDJ1, GEP5, SUL2, NYV1, IOC2, KIN2, HRT3, CHA4, APC9, CDC45, REX3, YLR108C, YLR112W, HOG1,
AVL9, CFT2, CLF1, TML25, SRN2, YPS1, YLR122C, YLR123C, YLR126C, APC2, DCN1, DIP2, ZRT2, USB1, CKI1, SLX4, TIS11, RKM5, SLS1, PUT1, DPH6, ACF2, SPE4, PEP3, GID11,
PCD1, YLR152C, ACS2, YLR156W, YLR159W, YLR161W, MAS1, SHH4, PUS5, SEC10, UPS2, APS1, TAG1, IDP2, RFX1, YLR177W, TFS1, VTA1, EMG1, MDL1, ATG26, MMR1, PEX13, HCR1, UPS1,
NMT1, PWP1, NOP56, PBA1, COQ9, YLR202C, MSS51, HMX1, ENT2, HRD3, SEC13, PNP1, CLB4, ATG38, TUB4, FRE1, CDC123, CPR6, MSC3, CCC1, RSA3, IFH1, UCC1, YLR225C, BUR2,
ADY4, ECM22, CDC42, BNA5, EST1, TOP3, YLR236C, THI7, VPS34, CSC1, ARV1, GPN3, CDD1, ERF2, IRC20, RCK2, YEF3, SSP120, SYM1, YLR252W, CQD2, YLR255C, HAP1, YLR257W, GSY2,
HSP60, LCB5, YPT6, NEJ1, PDR8, BOP2, DCS1, YCS4, PIG1, MCM5, SMD2, YSH1, YLR278C, YLR280C, RSO55, PUT7, ECI1, NNT1, CTS1, YLR287C, MEC3, COQ11, GCD7, YLR294C, YLR297W,
ECM38, EXG1, HRI1, ACO1, STT4, UBC12, IMH1, CDC25, ATG39, SPH1, CDC3, NKP2, EST2, BUD6, MMS22, SFH1, YLR326W, TMA10, NMA1, CHS5, MID2, NUP2, SGD1, VRP1, FKS1,
GAS2, YLR345W, KAP95, ORM2, NIT3, LUG1, BUD8, TAL1, ILV5, ATG33, RSC2, DCR2, STE11, NMD4, GRX8, MDM30, SSQ1, ARC18, ROM2, VID22, STP3, PSY3, FBP1, SEC61, CTF3,
NAM2, SMC6, IKI3, SWC7, VAC14, REH1, STE23, CCW14, ART10, ATP10, CST9, COX8, VPS33, AFG2, DUS3, SFP1, DUS4, GAG1, VIP1, CTR3, PUN1, VPS36, CDC73, YLR419W, RPN13,
DCK1, ATG17, SPP382, TUS1, TDA5, MAG2, CRN1, ATG23, CNA1, ECM30, CAR2, SEC39, ECM7, NGK1, VMA6, LEU3, SST2, RIF2, FMP27, PDP3, YLR456W, NBP1, YLR462W, YLR463C, YLR464W,
YLR465C, COS3, YML131W, ERO1, MSC1, RSC9, ERG13, TUB3, GTR1, NDI1, NGL3, NAB6, YML116W-A, VAN1, COQ5, ZDS2, PML39, URA5, MDM1, NUP188, TSL1, YML096W, RAD10, PRE8, RPM2,
YML090W, UFO1, ALO1, TUB1, TDA9, CFF1, CPR3, BET5, HMG1, FPR3, TCB3, DAK1, POB3, ITT1, ERV41, ORC1, TEM1, RPS1B, OGG1, NTE1, SML1, CMP2, SPC2, CYB2, GAL80,
AIM32, RSE1, GSF2, PRP39, CAT2, VPS71, YMD8, CGI121, AMD1, SRC1, RAD52, NDC1, USA1, TSA1, YML6, NSE5, UNG1, OST6, PSP2, PPZ1, UBX2, ERV25, RAD33, SPT5, YML009W-B,
MRPL39, ERG6, MIN4, TRM12, GLO1, YML003W, YPT7, CDC5, MIX17, MVP1, TAF4, PLB1, ADI1, ANY1, SEC59, ERG5, SOK2, STB4, FMS1, MAC1, UBC7, MSS1, MRPL3, CSI1, PEX12,
YMR027W, TAP42, FAR8, RSF1, EIS1, ARP9, RCH1, IMP2, MIH1, MSN2, CCS1, ARA2, ARG80, IOC4, NUP116, YMR052C-A, STB2, STV1, AAC1, FET3, SAM37, RNA14, ARG7, RIM9, AEP1,
SOV1, UBX4, AVO2, TVP18, ABF2, IRC21, RCO1, PDS5, VPS20, SEC14, NAM7, ADH3, YMR085W, SEG1, PDL32, VBA1, YTA12, YMR090W, NPL6, AIP1, UTP15, CTF13, MTG1, ATP25, YMR099C,
MUB1, LAF1, YMR103C, YPK2, PGM2, ILV2, MYO5, HFD1, EUC1, FOL3, MGR3, ASC1, SPC24, ASI1, YMR119W-A, NCW1, PKR1, EPO1, STO1, DLT1, SAS2, POM152, DPI35, ERG29, GID8,
GAT2, PSO2, CIN4, RIM11, SIP5, RPL13B, FDO1, NDE1, LDO45, LDO16, SWP1, IMP1, YIM1, NUP53, YMR153C-A, RIM13, YMR155W, TPP1, AIM36, MRPS8, ATG16, CVM1, DNF3, INP2, MSS11,
PAH1, MME1, MLH1, CEP3, ALD3, ALD2, EAR1, DDR48, YMR173W-A, SIP18, ECM5, MMT1, FPY1, CTL1, YMR181C, RGM1, SSO2, RTP1, HSC82, YMR187C, MRPS17, SGS1, SPG5, GYL1, MRPL24,
YMR194C-A, ICY1, YMR196W, VTI1, CIK1, ROT1, RAD14, TOM40, ERG12, YMR209C, MGL2, DML1, EFR3, CEF1, SKY1, TRS130, ESC1, ERG8, FSH2, UBP8, MRE11, MTF1, PEP5, FUS2, TRI1,
RNH1, RNA1, TAF9, BCH1, DFG5, CUS1, YHM2, RPL20A, ZRC1, FAA4, RKR1, GAD1, MLO1, YMR253C, GFD1, COX7, PET111, ROY1, TRM732, TIF11, TPS3, YMR262W, CUE1, YMR265C, PPA2,
PRP24, URA10, SCS7, BUL1, DSK2, PRM15, GPI12, AEP2, RIT1, YKU70, DSS1, HSH155, ABZ2, HER2, GSR1, LCB1, PRC1, LIP1, DYN3, YME2, ADH2, UBP15, SCW10, GAS1, PSE1,
NIP1, GLC8, TGL3, PRE5, YMR315W, DIA1, YMR316C-B, ADH6, FET4, YMR320W, YMR321C, COS1, SNO2, SNZ2, THI12, AAD14, RPD3, PEX6, MDJ2, PFA3, FIG4, LEM3, KRE1, VNX1, ABH1,
PFS2, ATP11, DAL82, RFA2, SKP2, ZIM17, MCK1, MRPS18, BXI1, YPT11, YNL303W, RPL18B, MON2, MRX6, RIM21, MSB3, SEC21, CUS2, YNL285W, MRPL10, WSC2, POP3, HCH1, ERG24, PRM1,
MET2, YNL276C, GOR1, TOF1, ALP1, LYP1, PIK1, IST1, PDR17, POL2, ORC5, LTO1, DSL1, FOL1, GIS2, RTC4, MRPL17, MPA43, VPS75, CWC25, SLA2, ZWF1, NAR1, LAP3, KEX2,
YTP1, YNL234W, BNI4, PDR16, URE2, CNM67, SQS1, SSU72, ALG9, MGS1, PPN2, RAP1, PEX17, VID27, YNL208W, RTT106, SPS18, YNL203C, SPS19, PSY2, NNR1, GCR2, YNL198C, WHI3, YNL195C,
YNL194C, YNL193W, CHS1, DUG3, YNL190W, SRP1, SWT21, MRPL19, NPR1, PBR1, RHO5, RPS3, MRPL22, TDA7, MDG1, APC1, PSD1, SKO1, YNL165W, IBD2, RIA1, CBK1, YGP1, ASI2, PGA1,
IGO1, NSG2, CUZ1, YCK2, GIM3, PGA2, ALF1, LSM7, YNL146W, MPF1, MEP2, YNL140C, THO2, SRV2, YNL134C, TOM22, CPT1, NRK1, FAR11, SPC98, ESBP6, NMA111, TOM70, NCS2, DCP2,
DMA2, YNL115C, CYB5, YNL108C, YAF9, INP52, LEU4, POL1, AVT4, MIC27, OCA1, RAS2, PHO23, YNL095C, APP1, YNL092W, RHO2, MKT1, END3, SAL1, PMS1, SWS2, TPM1, APJ1, MKS1,
MLF3, MSK1, LAT1, RPL16B, FKH2, AQR1, YDJ1, MTQ1, GCD10, ARP5, YNL057W, OCA2, POR1, VAC7, COX5A, COG5, SFB2, ALG11, LAP2, YNL043C, BOP3, COG6, YNL040W, BDP1, GPI15,
IDH1, NCE103, YNL033W, SIW14, KTR5, CRZ1, SAM50, SSN8, EFM6, FAP1, RCM1, ARK1, PUB1, PBI2, HEF3, YNL011C, PYP1, IDP3, ASI3, SIS1, LST8, MRP7, HRB1, PET8, RLP7,
DOM34, CIT1, ATO2, SWM2, VPS27, ATG3, LRO1, NRM1, CSE2, PRP2, PHO91, YNR014W, SMM1, ACC1, TIM23, RCF2, ARE2, YNR021W, SNF12, MPP6, SEC12, BUD17, ZNG1, SSK2, PPG1,
ABZ1, SOL1, EGO4, ARC35, MRX15, MVD1, AGA1, PET494, FPK1, YNR048W, LYS9, POP2, NOG2, HOL1, BIO4, BIO3, YNR061C, PUL4, YNR066C, YNR068C, BSC5, HXT17, AIF1, COS10, AAD15,
BDS1, YOL162W, YOL160W, YOL159C-A, CSS3, ENB1, IMA2, HPF1, ZPS1, YOL153C, FRE7, GRE2, YOL150C, DCP1, PSF3, PPM2, ARG8, RTC1, BSC6, PFK27, HRT1, ALR1, VPS68, YGK3, MDH2,
TRM13, HRP1, SMF1, RPL18A, MCH4, RRI2, MSN1, PAP2, SKM1, MSB4, MDY2, INO4, YOL107W, NDJ1, TPT1, SDD3, WRS1, COQ3, HMI1, RFC4, TRM10, SPO21, MSH2, HAL9, MPD2,
DUF1, MHF1, ATG34, ATG19, IRA2, AVO1, MDM20, YOL075C, DSC2, SDH5, NBA1, HST1, RTG1, RIB2, INP54, MET22, CRT10, APM4, PRS5, MAM3, GPD2, ARG1, YOL057W, GPM3, THI20,
PSH1, AIM39, DDR2, SPE2, GAL11, GSH2, RRT8, PSK2, NTG2, NGL1, RPP2A, PRE6, YOL036W, SMC5, MSE1, OPI10, YOL029C, YAP7, LAG2, IFM1, DIS3, TAT2, TLG2, ESC8, CMK2,
IRC10, YOL014W, HRD1, HTZ1, PLB3, MDM12, COQ10, PFA4, PHO80, RRP6, ALG6, YSP3, UTP23, SGT2, SLG1, YOR008W-B, TIR2, AUS1, YOR012W, RTS1, YOR015W, ERP4, PET127, ROD1, YOR019W,
HSP10, SFM1, DDL1, AHC1, STI1, CIN5, DFG16, CRS5, HMS1, EXO1, AKR2, SHE4, PEP12, CYC2, HIR2, CKB2, GLO4, CUE5, IRC23, TOM6, DBP5, STD1, RAT1, TMC1, VHS3,
SGT1, ASE1, LPL1, SLD7, CKA2, YOR062C, CYT1, ALG8, VAM10, GYP1, NRT1, YOR072W, SGO1, CDC21, UFE1, SKI7, RTS2, ATX2, DIA2, OST3, TCB1, YVC1, VPS21, PTC5, TMA46,
ECM3, CMR2, ARF3, RKI1, YOR097C, NUP1, KTR1, RAS1, PIN2, YOR105W, RGS2, LEU9, INP53, YOR111W, CEX1, CIM1, TRS33, RPO31, RPT5, GCY1, UBP2, CAT5, IAH1, RGA1, AFI1,
ORT1, YOR131C, VPS17, EFT1, IRC14, IDH2, SIA1, RUP1, YOR139C, SFL1, ARP8, LSC1, THI80, ELG1, MDM32, SMP3, MRPL23, RPB2, ATG40, SLP1, ISN1, PUP1, PET123, SME1, PNS1,
YRR1, DDP1, GET4, SEY1, SWT1, RPS28A, GLN4, LCB4, YRM1, DCS2, MED4, ALE1, HEM15, MPC54, SYC1, LAS17, SER1, GSP2, TUF1, MSB1, THI72, PEX27, LIP5, MCA1, MRM1,
YOR203W, DED1, GEP3, NOC2, PTP2, NPT1, MGM1, STE4, SAS5, SPR2, AIM41, RFC1, STE13, RCN2, MCT1, ODC2, DSC3, ISU2, HER1, MCP1, WTM2, WTM1, MKK1, MGE1, KIN4,
DFR1, YOR238W, ABP140, MET7, SSP2, PUS7, ESA1, DGA1, APC5, CLP1, TUM1, NAT5, SEC63, TRE2, CDC31, HNT3, RPT4, GCD1, RPN8, GPN2, DSE3, PNT1, HRK1, PAC1, VPH1,
TPO4, MOD5, RIM20, HEM4, FSH3, PLP2, HUA2, MPD1, SNF2, YPK9, YOR292C, YOR296W, TIM18, MUM3, MBF1, BUD7, YOR300W, CPA1, ISW2, BIL1, SLY41, SNU66, NOP58, DGK1, SPS4,
COT1, FAA1, YOR318C, HSH49, GNT1, PMT3, PRO2, FRT1, MYO2, SNC2, PDR10, SCD5, VMA4, MRS2, ALA1, KRE5, YOR338W, RPA190, TYE7, PYK2, CIN1, MNE1, TFB6, SOG2, MSC6,
GDS1, CIR2, SNX3, HAP5, PDE2, PRT1, PRE10, PIP2, YOR364W, YOR365C, RAD17, MRS6, GPB1, NDD1, ALD4, AMF1, YOR379C, RDR1, FRE3, FIT2, FRE5, YOR385W, PHR1, YOR389W, HSP33,
YPL278C, YPL277C, SAM3, SAM4, PBI1, MDL2, KAR9, DIP5, YPL264C, KEL3, FUM1, CUB1, APM1, THI21, YPL257W, CLN2, HFI1, ATG41, GYP5, YPL247C, RBD2, YPL245W, SRP68, IQG1, HSP82,
SUI3, ENV7, RVB2, VMA11, NSL1, SSO1, USV1, YPL229W, CET1, ALG5, NEW1, CHP1, MMT2, FMP40, FLC1, RPL1A, PCL8, CBP3, THI6, LEA1, PUS1, IPL1, TYW1, PGC1, TPK2,
AFT2, CSM4, ETL1, RPL7B, OXR1, DDC1, RSA1, MIY2, GUP2, POS5, UIP4, YPL185W, MRN1, RTT10, CTI6, TCO89, PPQ1, CBC2, CUP9, TRE1, SPT14, NIP100, MRPL40, COX10, OYE3,
DAP1, MEX67, MRX4, ATG29, MLH3, YPL162C, CDC60, PET20, TGS1, PRM4, KIP2, PEP4, RAD53, RRD2, PRP46, YPL150W, ATG5, PPT2, PXA1, KES1, POC4, MKK2, UME1, GIP3, ISU1,
ODC1, RDS2, COX11, RPL5, TAF14, HHO1, NAN1, KAP120, SPC29, RNY1, TFB2, VPS30, DBP1, MRP51, IDI1, HOS3, BEM3, YPL114W, CAR1, GDE1, YPL108W, DPC25, SSE1, SYH1, MSD1,
FMP30, ELP4, ATG21, INA17, MGR2, EEB1, SEC62, NOG1, SSU1, GLR1, RLM1, YPL088W, YDC1, ELP3, BRO1, SEN54, RPS9A, RPL21B, ATP4, GPI2, GCR1, YTA6, YPL071C, MUK1, BTS1,
